Lilrb3: innate immunity interactions
Curated in InnateDB. Organism: Mus musculus.

Lilrb3 physically associates with H2-K1 (physical association). fluorescent resonance energy transfer, T cell, PMID 19684158
Lilrb3 physically associates with Ptpn6 (physical association). anti bait coimmunoprecipitation, B cell, peritoneal, PMID 19687229; anti bait coimmunoprecipitation, thymocyte, PMID 19684158
Lilrb3, Ptpn6, Hck forms a complex (complex assembly). anti bait coimmunoprecipitation, eosinophils, spleen, PMID 18316626
Lilrb3, Ptpn6, and Lyn forms a complex (complex assembly). anti bait coimmunoprecipitation, macrophage, bone marrow, PMID 19687229
Lilrb3, Ptpn6, and Ptpn11 forms a complex (complex assembly). anti bait coimmunoprecipitation, macrophage, PMID 20398663; anti bait coimmunoprecipitation, eosinophils, spleen, PMID 18316626